OptFlux repository model iYali4: Lysine biosynthesis
Organism: Yarrowia lipolytica CLIB122
9 reactions and 10 genes.

reaction | equation | compartment | EC | gene rule | PMID
18: 2-aminoadipate transaminase | 2-oxoadipic acid_C6H6O5 + L-glutamate_C5H9NO4 ⇌ 2-oxoglutarate_C5H6O5 + L-2-aminoadipate_C6H11NO4 | cytoplasm | 2.6.1.39 | YALI0E08360g or YALI0E20977g or YALI0E28787g | -
988: saccharopine dehydrogenase (NAD, L-lysine forming) | H2O_H2O + NAD_C21H27N7O14P2 + L-saccharopine_C11H20N2O6 ⇌ H+_p+1 + 2-oxoglutarate_C5H6O5 + NADH_C21H29N7O14P2 + L-lysine_C6H14N2O2 | cytoplasm | 1.5.1.7 | YALI0B15444g | -
678: L-aminoadipate-semialdehyde dehydrogenase (NADPH) | H+_p+1 + NADPH_C21H30N7O17P3 + L-2-aminoadipate_C6H11NO4 ⇌ H2O_H2O + NADP(+)_C21H28N7O17P3 + L-allysine_C6H11NO3 | cytoplasm | 1.2.1.31 | YALI0E06457g and YALI0E09306g | -
989: saccharopine dehydrogenase (NADP, L-glutamate forming) | H+_p+1 + NADPH_C21H30N7O17P3 + L-glutamate_C5H9NO4 + L-allysine_C6H11NO3 ⇌ H2O_H2O + NADP(+)_C21H28N7O17P3 + L-saccharopine_C11H20N2O6 | cytoplasm | 1.5.1.10 | YALI0D22891g | -
543: homocitrate synthase | acetyl-CoA_C23H38N7O17P3S + 2-oxoglutarate_C5H6O5 + H2O_H2O → coenzyme A_C21H36N7O16P3S + H+_p+1 + homocitrate_C7H10O7 | nucleus | 2.3.3.14 | YALI0F31075g | -
27: 2-methylcitrate dehydratase | homocitrate_C7H10O7 ⇌ H2O_H2O + but-1-ene-1,2,4-tricarboxylic acid_C7H5O6 | mitochondrion | 4.2.1.114 | YALI0E02728g | -
542: homoacontinate hydratase | H2O_H2O + but-1-ene-1,2,4-tricarboxylic acid_C7H5O6 ⇌ homoisocitrate_C7H10O7 | mitochondrion | 4.2.1.36 | YALI0E02728g | -
545: homoisocitrate dehydrogenase | NAD_C21H27N7O14P2 + homoisocitrate_C7H10O7 → H+_p+1 + NADH_C21H29N7O14P2 + carbon dioxide_CO2 + 2-oxoadipic acid_C6H6O5 | mitochondrion | 1.1.1.87 | YALI0D10593g | -
1838: homocitrate synthase | H2O_H2O + acetyl-CoA_C23H38N7O17P3S + 2-oxoglutarate_C5H6O5 → H+_p+1 + coenzyme A_C21H36N7O16P3S + homocitrate_C7H10O7 | mitochondrion | 2.3.3.14 | YALI0F31075g | -